MNXR176007: RXN-11375.c

Reaction: Ceramides + H2O = Sphingoids + Fatty-Acids
Not balanced or not checked.
Compounds:
- Ceramides (MNXM1106783; seedM:cpd26685), C4H7NO3*2, charge 0, SMILES [*]C(=O)N[C@@H](CO)[C@@H]([*])O
- H2O (WATER; mnx:WATER), H2O, charge 0, SMILES [H]O[H]
- Sphingoids (MNXM1364426; seedM:cpd28188), C3H9NO2*, charge 1, SMILES [*][C@@H](O)[C@@H]([NH3+])CO
- Fatty-Acids (MNXM728578; seedM:cpd27058), CHO2*, charge 0, SMILES [*]C(=O)O[H]
EC numbers: 3.5.1.23 (ceramidase)

The same reaction in each source database:
- ModelSEED rxn21740 (RXN-11375.c): H2O + Ceramides = Fatty-Acids + Sphingoids
- ModelSEED rxn21741 (RXN-11375.g): H2O + Ceramides = Fatty-Acids + Sphingoids
- ModelSEED rxn21742 (RXN-11375.r): H2O + Ceramides = Fatty-Acids + Sphingoids
